Curated chemical-gene interactions, Comparative Toxicogenomics Database
Organism: Salmo trutta

The compound results in increased expression of mRNA:
- HK1, PYK, SLC2A4 (PMID 22359576)

The compound affects the localization of protein:
- SLC2A4 (PMID 22359576)

Compound: AICA ribonucleotide (MeSH C031143)
